MNXR202409: reaction in the MetaNetX namespace

Reaction: formaldehyde + 6-O-demethylthebaine + CO2 + H(+) + succinate = 2-oxoglutarate + thebaine + O2
Mass and charge balanced.
Compounds:
- formaldehyde (MNXM1364673; chebi:16842), CH2O, charge 0, SMILES [H]C([H])=O
- 6-O-demethylthebaine (MNXM1378855; chebi:194545), C18H19NO3, charge 0, SMILES COC1=CC=C2C[C@@H]3C4=CC=C([O-])[C@@H]5OC1=C2[C@]45CC[NH+]3C
- CO2 (MNXM13; chebi:16526), CO2, charge 0, SMILES O=C=O
- H(+) (MNXM1; mnx:PROTON), H, charge 1, SMILES [H+]
- succinate (MNXM25; chebi:30031), C4H4O4, charge -2, SMILES O=C([O-])CCC(=O)[O-]
- 2-oxoglutarate (MNXM1368744; chebi:16810), C5H4O5, charge -2, SMILES O=C([O-])CCC(=O)C(=O)[O-]
- thebaine (MNXM2564; chebi:59953), C19H22NO3, charge 1, SMILES COC1=CC=C2C[C@@H]3C4=CC=C(OC)[C@@H]5OC1=C2[C@]45CC[NH+]3C
- O2 (MNXM735438; chebi:15379), O2, charge 0, SMILES O=O

The same reaction in each source database:
- Rhea 76115: thebaine + 2-oxoglutarate + O2 = 6-O-demethylthebaine + formaldehyde + succinate + CO2 + H(+)
